Curated chemical-gene interactions, Comparative Toxicogenomics Database
Organism: Rattus norvegicus

Interactions in context:
- the compound inhibits the reaction [Puromycin Aminonucleoside results in increased expression of C3 protein] (PMID 9250166)
- the compound inhibits the reaction [Puromycin Aminonucleoside results in increased expression of [C5 protein alternative form binds to C9 protein]] (PMID 9250166)

Compound: cobra venom factor (MeSH C016310)
